Pathway figure: Network pharmacological analysis of chondrocyte apoptosis modulation by RJNTF
Paper: Network pharmacology combined with experimental validation to investigate the effect of Rongjin Niantong Fang on chondrocyte apoptosis in knee osteoarthritis. Jun Chen, et al. Mol Med Rep. 2024 Jun;29(6). PMC11040418, F2
Possible Homo sapiens genes, matched automatically to the figure's text: MAPK1, SIRT1, PARP1, SRC, GSK3B, PIN1, EZH2, EP300, ABL1, JUN, HDAC2, APP, PXN, HDAC6, FLNA, EGFR, RPS27A, ICAM1, AR, ARRB1, GRB2, SMAD2, TRAF6, RPL24, HSPA4, MYC, SMAD3, YWHAZ, IKBKE, MCM5, YWHAE, CUL4A, ARRB2, ITGA4, ILF3, MCM2, ESR1, EWSR1, RELA, MDM2, TUB, TP53, SRRM2, PABPC1, XPO1, NFKBIA, ACTB, UBC, NFKB1, RPS2, RPL10, AURKA, CUL7, TUBB, NTRK1, MAP3K1, U2AF2, FN1, HSPA8, CDK2, RNF2, VCAM1, CUL3, VHL, VCP, FUS, CCDC8, NOS2, COPS5, CLTC, OBSL1, DHX9, RPA2, CUL1, RPA3, CAND1, NUCLEOLIN, HNRNPU, RPA1, RPS3, HSPB1, PSMA3, SNW1, BAG3, CDC5L, CUL2, RPS8, EIF4A3, NEDD8, CXCL10, CXCL2, CCL2, HIF1A, SELE, IL6, IRF1, IL1B, PTGS2, TNF

Caption: Network pharmacological analysis of chondrocyte apoptosis modulation by RJNTF. (A) Process of topological screening and protein interactions for the PPI network. (B) Target-signaling pathway diagram of RJNTF. Pink circles represent targets and green diamonds represent pathways; apoptotic targets and pathways are highlighted in dark red. RJNTF, Rongjin Niantong Fang; PPI, protein-protein interaction; PARP1, poly [ADP-ribose] polymerase-1
